Reaction: H2O + Paraoxon <-> p-Nitrophenol + Diethylphosphoric acid (SABIO-RK)
Pathways: Aminobenzoate degradation; Microbial metabolism in diverse environments
KEGG Reaction: R05548
MetaNetX Reaction: MNXR109675
Rhea Reaction: 18056
MetaCyc Reaction: RXN-8746

Brevundimonas diminuta: aryldialkylphosphatase (EC 3.1.8.1).
  - H2O + Paraoxon => Diethylphosphoric acid + p-Nitrophenol; recombinant; pH 9, 25 °C; kcat/Km(Paraoxon) 5e+07 M^-1 s^-1, Km(Paraoxon) 0.00011 M, Vmax 0.16 katal g^-1
  - Paraoxon + H2O => p-Nitrophenol + Diethylphosphoric acid; recombinant; pH 9, 25 °C; Vmax 0.06333 ± 0.006333 katal g^-1, kcat 2300 s^-1, kcat/Km(Paraoxon) 3.4e+07 M^-1 s^-1, Km(Paraoxon) 6.8e-05 ± 1.36e-05 M
  - Paraoxon + H2O => Diethylphosphoric acid + p-Nitrophenol; rate law Michaelis-Menten; recombinant; pH 9, 25 °C; Vmax 2500 s^-1, Km(Paraoxon) 0.00067 M, concentration(Paraoxon) 0.001 M
Brevundimonas diminuta: aryldialkylphosphatase (EC 3.1.8.1), opd (P0A434). Source: Identification of the histidine ligands to the binuclear metal center of phosphotriesterase by site-directed mutagenesis (PMID 8155644).
  - Paraoxon + H2O => p-Nitrophenol + Diethylphosphoric acid; cofactor Co2+
  - Paraoxon + H2O => Diethylphosphoric acid + p-Nitrophenol; cofactor Co2+
  - H2O + Paraoxon => p-Nitrophenol + Diethylphosphoric acid; cofactor Co2+
  - Paraoxon + H2O => p-Nitrophenol + Diethylphosphoric acid; cofactor Co2+; recombinant; pH 9, 25 °C; kcat/Km(Paraoxon) 6e+07 M^-1 s^-1, Vmax 0.2167 ± 0.02167 katal g^-1, Km(Paraoxon) 0.00013 ± 2.6e-05 M, kcat 7800 s^-1
  - H2O + Paraoxon => Diethylphosphoric acid + p-Nitrophenol; cofactor Co2+
  - H2O + Paraoxon => Diethylphosphoric acid + p-Nitrophenol; cofactor Zn2+
  - Paraoxon + H2O => Diethylphosphoric acid + p-Nitrophenol; cofactor Zn2+
  - Paraoxon + H2O => p-Nitrophenol + Diethylphosphoric acid; cofactor Zn2+
  - H2O + Paraoxon => Diethylphosphoric acid + p-Nitrophenol; cofactor Cd2+; recombinant; pH 9, 25 °C; kcat 6000 s^-1, Km(Paraoxon) 0.00046 ± 9.2e-05 M, Vmax 0.1667 ± 0.01667 katal g^-1, kcat/Km(Paraoxon) 1.3e+07 M^-1 s^-1
  - Paraoxon + H2O => Diethylphosphoric acid + p-Nitrophenol; cofactor Cd2+
  - H2O + Paraoxon => Diethylphosphoric acid + p-Nitrophenol; cofactor Cd2+
Brevundimonas diminuta: aryldialkylphosphatase (EC 3.1.8.1), opd (P0A434). Source: Augmented hydrolysis of diisopropyl fluorophosphate in engineered mutants of phosphotriesterase (PMID 9325279).
  - H2O + Paraoxon => p-Nitrophenol + Diethylphosphoric acid; cofactor Co2+; rate law Michaelis-Menten; recombinant; pH 9, 25 °C; Vmax 5100 s^-1, concentration(Paraoxon) 0.001 M, Km(Paraoxon) 0.0003 M
  - Paraoxon + H2O => p-Nitrophenol + Diethylphosphoric acid; cofactor Co2+
  - Paraoxon + H2O => Diethylphosphoric acid + p-Nitrophenol; cofactor Co2+
  - H2O + Paraoxon => Diethylphosphoric acid + p-Nitrophenol; cofactor Co2+
  - H2O + Paraoxon => Diethylphosphoric acid + p-Nitrophenol; cofactor Cd2+
  - Paraoxon + H2O => p-Nitrophenol + Diethylphosphoric acid; cofactor Cd2+
  - H2O + Paraoxon => p-Nitrophenol + Diethylphosphoric acid; cofactor Cd2+
  - Paraoxon + H2O => Diethylphosphoric acid + p-Nitrophenol; cofactor Zn2+; rate law Michaelis-Menten; recombinant; pH 9, 25 °C; concentration(Paraoxon) 0.001 M, Km(Paraoxon) 5.2e-05 M, Vmax 780 s^-1
  - Paraoxon + H2O => Diethylphosphoric acid + p-Nitrophenol; cofactor Zn2+
  - H2O + Paraoxon => p-Nitrophenol + Diethylphosphoric acid; cofactor Zn2+
  - H2O + Paraoxon => Diethylphosphoric acid + p-Nitrophenol; cofactor Zn2+
  - Paraoxon + H2O => p-Nitrophenol + Diethylphosphoric acid; cofactor Zn2+
Homo sapiens: aryldialkylphosphatase (EC 3.1.8.1).
  - H2O + Paraoxon => p-Nitrophenol + Diethylphosphoric acid; rate law Michaelis-Menten; recombinant; pH 8; Km(Paraoxon) 0.00086 ± 2e-05 M, kcat 4.2 ± 0.2 s^-1, kcat/Km(Paraoxon) 4890 ± 240 M^-1 s^-1, concentration(Ca2+) 0.001 M
Homo sapiens: aryldialkylphosphatase (EC 3.1.8.1), PON1 (P27169). Source: The histidine 115-histidine 134 dyad mediates the lactonase activity of mammalian serum paraoxonases (PMID 16407305).
  - Paraoxon + H2O => Diethylphosphoric acid + p-Nitrophenol; cofactor Ca2+
  values for wildtype, pH 8.0: Km(Paraoxon) 0.00086 M, kcat(Paraoxon) 4.2 s^-1, kcat/Km(Paraoxon) 4890 M^-1 s^-1
  values for mutant H115Q, pH 8.0: Km(Paraoxon) 0.00135 M, kcat(Paraoxon) 1 s^-1, kcat/Km(Paraoxon) 738 M^-1 s^-1
  values for mutant H134Q, pH 8.0: Km(Paraoxon) 0.00075 M, kcat(Paraoxon) 12.7 s^-1, kcat/Km(Paraoxon) 1.7e+04 M^-1 s^-1
  values for mutant H115Q/H134Q, pH 8.0: Km(Paraoxon) 0.00118 M, kcat(Paraoxon) 4.7 s^-1, kcat/Km(Paraoxon) 3980 M^-1 s^-1